Calm3 (MGI:MGI:103249)
GO-CAM causal activity model. Organism: Mus musculus.

Annotated activities:
- Calm3 has calcium ion binding [author statement supported by traceable reference: PMID 2469574]
- Calm3 acts causally upstream of or within G2/M transition of mitotic cell cycle [direct assay: PMID 2469574]
Other statements:
- Calm3 (part of voltage-gated potassium channel complex) [genetic interaction: PMID 12223552]